Candidate Homo sapiens genes, from OCR of the figure and alias matching: RHOA, RAC1, CDC42

Caption: Cholesterol and isoprenoid synthesis pathway illustrating how statins inhibit the enzyme 3-hydroxy-3-methyl-glutaryl-coenzyme A (HMG-CoA) reductase. Created with BioRender.com. Accessed on 4 October 2023
Paper: Potential Benefits and Risks Associated with the Use of Statins. Nisha Khatiwada, et al. Pharmaceutics. 2024 Feb;16(2). PMC10892755, F1
Pathway figure: Cholesterol and isoprenoid synthesis pathway illustrating how statins inhibit the enzyme 3-hydroxy-3-methyl-glutaryl-coenzyme A (HMG-CoA) reductase
